Sunitinib
Sus scrofa, Comparative Toxicogenomics Database, MeSH D000077210

Sunitinib results in decreased expression of protein:
- GJA1, TNNT2 (PMID 32877659)

Effects on cell and tissue processes:
- Sunitinib results in increased negative regulation of cardiac muscle contraction, in Heart (PMID 32877659)
- Sunitinib results in increased negative regulation of metabolic process, in Heart (PMID 32877659)
- Sunitinib results in increased voltage-gated calcium channel activity involved in regulation of cytosolic calcium levels, in Heart (PMID 32877659)
